Relations of Homo sapiens CDKN3 in Comparative Toxicogenomics Database, through Pathway Commons
Gene-to-gene relations here were derived automatically, often by joining two papers through a shared chemical. They need not mean that one gene acts on the other.

CDKN3 has its expression controlled by ESR1 [PMID 18310284]; ESR2 [PMID 18310284]; TP53 [PMID 15016801].
CDKN3 has its state changed by AQP7 [PMID 11972053, 32406909]; AQP9 [PMID 11972053, 19341753, 32406909]; AS3MT [PMID 28537708, 32406909]; CTSL [PMID 23968587, 32406909]; GSTO1 [PMID 16930657, 32406909]; PNP [PMID 12928150, 19248796, 32406909]; SLCO1B1 [PMID 16479312, 32406909].
CDKN3 is affected by 17beta-estradiol [PMID 16474171, 19167446, 32145629]; 2,3-dimethoxynaphthalene-1,4-dione [PMID 17547211]; 2-methylcholine [PMID 21179406]; 2-palmitoylglycerol [PMID 37199045]; 5-aza-2'-deoxycytidine [PMID 23300844]; 5-fluorouracil; Arsenic Trioxide [PMID 17547211]; CH-223191 [PMID 28655636]; Dasatinib [PMID 20579391]; Enterolactone [PMID 19167446]; Manganese [PMID 17175027]; Mercury [PMID 17547211]; N-Nitrosopyrrolidine [PMID 32234424]; Resveratrol [PMID 19167446]; S-(1,2-dichlorovinyl)-L-cysteine [PMID 35811015]; T-2 toxin [PMID 31863870]; aflatoxin B1 [PMID 20106945, 23630614, 25378103, 27153756]; all-trans-retinoic acid [PMID 21934132, 33167477]; antimony(0) [PMID 17547211]; antimycin A [PMID 33512557]; aristolochic acid A [PMID 33212167]; arsenite(3-) [PMID 32406909]; atrazine [PMID 22378314]; azathioprine [PMID 22623647]; benzo[a]pyrene [PMID 16120219, 21839799].
CDKN3 is affected by benzo[a]pyrene diol epoxide I [PMID 20382639]; benzophenanthridine [PMID 23117580]; bis(2-chloroethyl) sulfide [PMID 25102026]; bisphenol A [PMID 16474171, 25181051, 29275510, 32145629, 34947998, 35429799]; boron nitride [PMID 30644070]; cadmium atom [PMID 21120746]; calcitriol [PMID 21592394]; cannabidiol [PMID 36519830]; cisplatin [PMID 21858171, 23300844]; cobalt dichloride [PMID 19376846, 24386269]; copper(II) sulfate [PMID 19549813]; coumestrol [PMID 18310284, 19167446]; cryptolepine [PMID 16120219]; cyclosporin A [PMID 20106945, 21632981, 25562108]; deguelin [PMID 33512557]; deoxynivalenol [PMID 31863870]; diallyl trisulfide [PMID 34995734]; dicrotophos [PMID 28302478]; dipotassium bis[mu-tartrato(4-)]diantimonate(2-) trihydrate [PMID 17547211]; disodium selenite [PMID 18175754]; doxorubicin [PMID 30031762]; entinostat [PMID 27188386]; etoposide [PMID 16120219]; fenpyroximate [PMID 33512557]; folic acid [PMID 24657277].
CDKN3 is affected by gallic acid [PMID 34408198]; genistein [PMID 16474171]; geraniol [PMID 27683099]; irinotecan [PMID 15956246, 20097248]; lucanthone [PMID 21148553]; manganese(II) chloride [PMID 17175027]; methotrexate [PMID 16005536, 24657277]; methyl methanesulfonate [PMID 23649840]; nickel atom [PMID 25583101]; niclosamide [PMID 28284560]; ozone [PMID 23033980, 25658374]; palbociclib [PMID 22869556]; paracetamol [PMID 22230336, 25458485]; phenethyl isothiocyanate [PMID 26678675]; picoxystrobin [PMID 33512557]; piroxicam [PMID 21858171]; polychlorobiphenyl [PMID 16474171]; progesterone [PMID 21795739]; pyrimidifen [PMID 33512557]; quercetin [PMID 21632981]; quercitrin [PMID 25193878]; rotenone [PMID 33512557]; silicon dioxide [PMID 25351596, 25895662, 29341224]; sodium arsenite [PMID 12016162, 29301061]; sunitinib [PMID 31533062].
CDKN3 is affected by tebufenpyrad [PMID 33512557]; temozolomide [PMID 31758290]; tert-butyl hydroperoxide [PMID 15003993, 27509014]; testosterone [PMID 21592394]; thifluzamide [PMID 33512557]; trichostatin A [PMID 27188386]; troglitazone [PMID 19140230]; valproic acid [PMID 23179753, 25979313, 27188386, 28001369, 29154799]; vorinostat [PMID 27188386]; zoledronic acid [PMID 24714768].
CDKN3 is in a complex with G3BP1.